Machinery of canonical and non-canonical autophagy
Autophagy in tumour immunity and therapy. Houjun Xia, et al. Nat Rev Cancer. ;21(5):281-297. PMC8087647, F1

Canonical autophagy is normally induced in response to the cell undergoing an energy crisis. Autophagy-inducing signals, such as nutrient deprivation, trigger the activation of 5′-AMP-activated protein kinase (AMPK), whose kinase activity simultaneously inhibits mTOR and activates the pre-initiation complex (unc-51-like kinase 1 (ULK1), autophagy-related protein 13 (ATG13), ATG101 and FAK family interacting protein of 200 kDa (FIP200)). This complex, in turn, phosphorylates components in the autophagy initiation complex composed of vacuolar protein sorting 34 (VPS34), VPS15 and Beclin 1, along with ATG14 and AMBRA1. The initiation complex converts phosphoinositides in the endoplasmic reticulum to phosphatidylinositol-3-phosphate (PI3P), which recruits ligation machinery composed of the E1 ligase ATG7, the E2 ligase ATG3 and a complex of ATG16L1 and an ATG5–ATG12 conjugate that together act as an E3 ligase. The ligase machinery functions to ligate lipidate microtubule-associated protein 1A/1B light chain 3 (LC3) family proteins to phosphatidylethanolamine (PE) to form LC3–PE. The activity and coordination of the ATG5–ATG12 system and the LC3–PE system facilitate the curvature and sealing of the autophagosome, as well as the lipidation and embedding of LC3–PE into the autophagosomal membrane. The resulting autophagosomes then fuse to lysosomes (forming autolysosomes), resulting in digestion of the autophagosome contents loaded by the LC3 binding proteins. The non-canonical autophagy pathway also functions to lipidate LC3 family proteins on a single membrane. LC3-associated phagocytosis (LAP) and LC3-associated endocytosis (LANDO) process independently of the autophagy pre-initiation (ULK1) complex, and utilize a different initiation complex composed of VPS34, VPS15, Beclin 1, UVRAG and Rubicon without requirements for ATG14 or AMBRA1. mTORC1, mTOR complex 1; ROS, reactive oxygen species; TLR, Toll-like receptor; WIPI2, WD repeat domain phosphoinositide-interacting protein 2.

Text mining of the figure suggests these Homo sapiens genes: ULK1, ATG13, ATG101, ATG14, AMBRA1, UVRAG, ATG7, ATG3, WIPI2, ATG12
